iMM1415: Fatty acid oxidation, peroxisome
Organism: Mus musculus
19 reactions and 6 genes.

1. Beta oxidation of long chain fatty acid (FAOXC241181x)
   3 Coenzyme A + 3 H2O + 3 Nicotinamide adenine dinucleotide + Nervonyl coenzyme A + 3 O2 → 3 Acetyl-CoA + 3 Hydrogen peroxide + 3 H+ + 3 Nicotinamide adenine dinucleotide - reduced + Octadecenoyl-CoA (n-C18:1CoA)  (peroxisome/glyoxysome)
   Genes: (Hsd17b4 and Acaa1a and Acox1) or (Acox1 and Acaa1a and Ehhadh) or (Acox1 and Hsd17b4 and Acaa1a) or (Acaa1a and Acox1 and Ehhadh)

2. Beta oxidation of long chain fatty acid (FAOXC2442246x)
   Coenzyme A + H2O + Nicotinamide adenine dinucleotide + O2 + Tetracosatetraenoyl coenzyme A → Acetyl-CoA + Adrenyl coenzyme A + Hydrogen peroxide + H+ + Nicotinamide adenine dinucleotide - reduced  (peroxisome/glyoxysome)
   Genes: (Acox1 and Hsd17b4 and Acaa1a) or (Acox1 and Acaa1a and Ehhadh) or (Acaa1a and Acox1 and Ehhadh) or (Hsd17b4 and Acaa1a and Acox1)

3. Beta oxidation of long chain fatty acid (FAOXC2242046x)
   Adrenyl coenzyme A + Coenzyme A + H2O + Nicotinamide adenine dinucleotide + O2 → Acetyl-CoA + C20:4-CoA + Hydrogen peroxide + H+ + Nicotinamide adenine dinucleotide - reduced  (peroxisome/glyoxysome)
   Genes: (Hsd17b4 and Acaa1a and Acox1) or (Acox1 and Acaa1a and Ehhadh) or (Acaa1a and Acox1 and Ehhadh) or (Acox1 and Hsd17b4 and Acaa1a)

4. Beta oxidation of long chain fatty acid (FAOXC2452253x)
   Coenzyme A + H2O + Nicotinamide adenine dinucleotide + O2 + Tetracosapentaenoyl coenzyme A, n-3 → Acetyl-CoA + Clupanodonyl CoA + Hydrogen peroxide + H+ + Nicotinamide adenine dinucleotide - reduced  (peroxisome/glyoxysome)
   Genes: (Hsd17b4 and Acaa1a and Acox1) or (Acaa1a and Acox1 and Ehhadh) or (Acox1 and Acaa1a and Ehhadh) or (Acox1 and Hsd17b4 and Acaa1a)

5. Beta oxidation of long chain fatty acid (FAOXC2452256x)
   Coenzyme A + H2O + Nicotinamide adenine dinucleotide + O2 + Tetracosapentaenoyl coenzyme A, n-6 → Acetyl-CoA + Docosa-4,7,10,13,16-pentaenoyl coenzyme A + Hydrogen peroxide + H+ + Nicotinamide adenine dinucleotide - reduced  (peroxisome/glyoxysome)
   Genes: (Hsd17b4 and Acaa1a and Acox1) or (Acox1 and Hsd17b4 and Acaa1a) or (Acaa1a and Acox1 and Ehhadh) or (Acox1 and Acaa1a and Ehhadh)

6. Beta oxidation of long chain fatty acid (FAOXC2251836x)
   2 Coenzyme A + Docosa-4,7,10,13,16-pentaenoyl coenzyme A + 2 H2O + 2 Nicotinamide adenine dinucleotide → 2 Acetyl-CoA + 2 H+ + Gamma-linolenoyl-CoA + 2 Nicotinamide adenine dinucleotide - reduced  (peroxisome/glyoxysome)
   Genes: (Hsd17b4 and Acaa1a and Acox1) or (Acox1 and Acaa1a and Ehhadh) or (Acox1 and Hsd17b4 and Acaa1a) or (Acaa1a and Acox1 and Ehhadh)

7. Beta oxidation of long chain fatty acid (FAOXC183806x)
   5 Coenzyme A + 5 H2O + Gamma-linolenoyl-CoA + 5 Nicotinamide adenine dinucleotide + 2 O2 → 5 Acetyl-CoA + 2 Hydrogen peroxide + 5 H+ + 5 Nicotinamide adenine dinucleotide - reduced + Octanoyl-CoA (n-C8:0CoA)  (peroxisome/glyoxysome)
   Genes: (Hsd17b4 and Acaa1a and Acox1) or (Acaa1a and Acox1 and Ehhadh) or (Acox1 and Hsd17b4 and Acaa1a) or (Acox1 and Acaa1a and Ehhadh)

8. Beta oxidation of long chain fatty acid (FAOXC2252053x)
   Coenzyme A + Docosa-4,7,10,13,16-pentaenoyl coenzyme A + H2O + Nicotinamide adenine dinucleotide + O2 → Acetyl-CoA + Hydrogen peroxide + H+ + Nicotinamide adenine dinucleotide - reduced + Timnodonyl coenzyme A  (peroxisome/glyoxysome)
   Genes: (Acox1 and Hsd17b4 and Acaa1a) or (Acaa1a and Acox1 and Ehhadh) or (Acox1 and Acaa1a and Ehhadh) or (Hsd17b4 and Acaa1a and Acox1)

9. Beta oxidation of long chain fatty acid (FAOXC2051843x)
   Coenzyme A + H2O + Nicotinamide adenine dinucleotide + Timnodonyl coenzyme A → Acetyl-CoA + H+ + Nicotinamide adenine dinucleotide - reduced + Stearidonyl coenzyme A  (peroxisome/glyoxysome)
   Genes: (Acaa1a and Acox1 and Ehhadh) or (Acox1 and Hsd17b4 and Acaa1a) or (Acox1 and Acaa1a and Ehhadh) or (Hsd17b4 and Acaa1a and Acox1)

10. Beta oxidation of long chain fatty acid (FAOXC18480x)
   5 Coenzyme A + 5 H2O + 5 Nicotinamide adenine dinucleotide + O2 + Stearidonyl coenzyme A → 5 Acetyl-CoA + Hydrogen peroxide + 5 H+ + 5 Nicotinamide adenine dinucleotide - reduced + Octanoyl-CoA (n-C8:0CoA)  (peroxisome/glyoxysome)
   Genes: (Acox1 and Hsd17b4 and Acaa1a) or (Acaa1a and Acox1 and Ehhadh) or (Acox1 and Acaa1a and Ehhadh) or (Hsd17b4 and Acaa1a and Acox1)

11. Beta oxidation of long chain fatty acid (FAOXC246226x)
   Coenzyme A + H2O + Nicotinamide adenine dinucleotide + O2 + Tetracosahexaenoyl coenzyme A → Acetyl-CoA + Cervonyl coenzyme A + Hydrogen peroxide + H+ + Nicotinamide adenine dinucleotide - reduced  (peroxisome/glyoxysome)
   Genes: (Hsd17b4 and Acaa1a and Acox1) or (Acox1 and Hsd17b4 and Acaa1a) or (Acaa1a and Acox1 and Ehhadh) or (Acox1 and Acaa1a and Ehhadh)

12. Beta oxidation of long chain fatty acid (FAOXC226205x)
   Cervonyl coenzyme A + Coenzyme A + H2O + Nicotinamide adenine dinucleotide → Acetyl-CoA + H+ + Nicotinamide adenine dinucleotide - reduced + Timnodonyl coenzyme A  (peroxisome/glyoxysome)
   Genes: (Hsd17b4 and Acaa1a and Acox1) or (Acox1 and Hsd17b4 and Acaa1a) or (Acaa1a and Acox1 and Ehhadh) or (Acox1 and Acaa1a and Ehhadh)

13. Beta oxidation of long chain fatty acid (FAOXC260240x)
   Coenzyme A + H2O + Hexacosanoyl CoA n C260CoA C47H82N7O17P3S + Nicotinamide adenine dinucleotide + O2 → Acetyl-CoA + Hydrogen peroxide + H+ + Lignocericyl coenzyme A + Nicotinamide adenine dinucleotide - reduced  (peroxisome/glyoxysome)
   Genes: (Hsd17b4 and Acaa1a and Acox1) or (Acox1 and Acaa1a and Ehhadh) or (Acox1 and Hsd17b4 and Acaa1a) or (Acaa1a and Acox1 and Ehhadh)

14. Beta oxidation of long chain fatty acid (FAOXC240200x)
   2 Coenzyme A + 2 H2O + Lignocericyl coenzyme A + 2 Nicotinamide adenine dinucleotide + 2 O2 → 2 Acetyl-CoA + Arachidyl coenzyme A + 2 Hydrogen peroxide + 2 H+ + 2 Nicotinamide adenine dinucleotide - reduced  (peroxisome/glyoxysome)
   Genes: (Acox1 and Hsd17b4 and Acaa1a) or (Acaa1a and Acox1 and Ehhadh) or (Acox1 and Acaa1a and Ehhadh) or (Hsd17b4 and Acaa1a and Acox1)

15. Beta oxidation of long chain fatty acid (FAOXC200180x)
   Arachidyl coenzyme A + Coenzyme A + H2O + Nicotinamide adenine dinucleotide + O2 → Acetyl-CoA + Hydrogen peroxide + H+ + Nicotinamide adenine dinucleotide - reduced + Stearoyl-CoA (n-C18:0CoA)  (peroxisome/glyoxysome)
   Genes: (Hsd17b4 and Acaa1a and Acox1) or (Acox1 and Acaa1a and Ehhadh) or (Acox1 and Hsd17b4 and Acaa1a) or (Acaa1a and Acox1 and Ehhadh)

16. Beta oxidation of long chain fatty acid (FAOXC180x)
   Coenzyme A + H2O + Nicotinamide adenine dinucleotide + O2 + Stearoyl-CoA (n-C18:0CoA) → Acetyl-CoA + Hydrogen peroxide + H+ + Nicotinamide adenine dinucleotide - reduced + Palmitoyl-CoA (n-C16:0CoA)  (peroxisome/glyoxysome)
   Genes: (Acox1 and Hsd17b4 and Acaa1a) or (Acox1 and Acaa1a and Ehhadh) or (Acaa1a and Acox1 and Ehhadh) or (Hsd17b4 and Acaa1a and Acox1)

17. Beta oxidation of long chain fatty acid (FAOXC16080x)
   4 Coenzyme A + 4 H2O + 4 Nicotinamide adenine dinucleotide + 4 O2 + Palmitoyl-CoA (n-C16:0CoA) → 4 Acetyl-CoA + 4 Hydrogen peroxide + 4 H+ + 4 Nicotinamide adenine dinucleotide - reduced + Octanoyl-CoA (n-C8:0CoA)  (peroxisome/glyoxysome)
   Genes: (Acox1 and Hsd17b4 and Acaa1a) or (Acox1 and Acaa1a and Ehhadh) or (Acaa1a and Acox1 and Ehhadh) or (Hsd17b4 and Acaa1a and Acox1)

18. Phytanoyl-CoA dioxygenase, peroxisomal (PHYHx), EC 1.14.11.18
   2-Oxoglutarate + O2 + Phytanoyl-CoA(4-) → CO2 + 2-Hydroxyphytanoyl-CoA + Succinate  (peroxisome/glyoxysome)
   Genes: Phyh

19. Peroxisomal lumped long chain fatty acid oxidation (PEROXx)
   3 Coenzyme A + 3 H2O + 3 Nicotinamide adenine dinucleotide + 2 O2 + Pristanoyl-CoA; 2,6,10,14-tetramethylpentadecanoyl-CoA → Acetyl-CoA + 4,8 dimethylnonanoyl-CoA + 2 Hydrogen peroxide + 3 H+ + 3 Nicotinamide adenine dinucleotide - reduced + 2 Propanoyl-CoA  (peroxisome/glyoxysome)
   Genes: Hsd17b4 and Acox3 and Acaa1a and Ehhadh

Genes: Acox1, Hsd17b4, Acaa1a, Ehhadh, Phyh, Acox3